ATP synthase subunit alpha, mitochondrial (gene ATP5A1, UniProt P25705, HMDBP01448, locus 18q21)

Organism: Homo sapiens
Type: enzyme
Location: Mitochondrion inner membrane
General function: Involved in ATP binding
Specific function: Mitochondrial membrane ATP synthase (F(1)F(0) ATP synthase or Complex V) produces ATP from ADP in the presence of a proton gradient across the membrane which is generated by electron transport complexes of the respiratory chain. F-type ATPases consist of two structural domains, F(1) - containing the extramembraneous catalytic core, and F(0) - containing the membrane proton channel, linked together by a central stalk and a peripheral stalk. During catalysis, ATP synthesis in the catalytic domain of F(1) is coupled via a rotary mechanism of the central stalk subunits to proton translocation. Subunits alpha and beta form the catalytic core in F(1). Rotation of the central stalk against the surrounding alpha(3)beta(3) subunits leads to hydrolysis of ATP in three separate catalytic sites on the beta subunits. Subunit alpha does not bear the catalytic high-affinity ATP-binding sites
Domains: ATP-synt_ab (PF00006), ATP-synt_ab_C (PF00306), ATP-synt_ab_N (PF02874)

Pathways:
Oxidative phosphorylation (map00190)

Associated metabolites:
Adenosine triphosphate; ADP; Phosphate; Water

Gene Ontology:
Component: proton-transporting two-sector atpase complex; macromolecular complex; protein complex; proton-transporting two-sector atpase complex, catalytic domain; proton-transporting atp synthase complex, catalytic core f(1)
Function: transporter activity; hydrolase activity, acting on acid anhydrides; hydrolase activity, acting on acid anhydrides, catalyzing transmembrane movement of substances; hydrogen ion transmembrane transporter activity; monovalent inorganic cation transmembrane transporter activity; inorganic cation transmembrane transporter activity; cation transmembrane transporter activity; ion transmembrane transporter activity; substrate-specific transmembrane transporter activity; transmembrane transporter activity; binding; catalytic activity; hydrolase activity; hydrogen ion transporting atp synthase activity, rotational mechanism; proton-transporting atpase activity, rotational mechanism; nucleoside binding; purine nucleoside binding; adenyl nucleotide binding; adenyl ribonucleotide binding; atp binding
Process: atp biosynthetic process; atp synthesis coupled proton transport; proton transport; purine nucleotide metabolic process; metabolic process; nitrogen compound metabolic process; cellular nitrogen compound metabolic process; nucleobase, nucleoside, nucleotide and nucleic acid metabolic process; nucleobase, nucleoside and nucleotide metabolic process; nucleoside phosphate metabolic process; nucleotide metabolic process; hydrogen transport; purine nucleotide biosynthetic process; purine nucleoside triphosphate biosynthetic process; purine ribonucleoside triphosphate biosynthetic process; establishment of localization; transport; purine nucleoside triphosphate metabolic process; purine ribonucleoside triphosphate metabolic process; atp metabolic process

References:
PMID 15489334, PMID 19608861, PMID 19892738, PMID 7498159, PMID 1830491, PMID 8428659, PMID 8086450, PMID 11410595